Organism: Homo sapiens

Regulation collected from pathway and interaction resources:
CDC27 (Cell division cycle protein 27 homolog) activates [this gene product] [HINT, HPRD, NetPath, Wang; PMID 21241890, 26083744, 27120157, 27259151, 27509861, 27522463, 31455778, 32307883, 33789095, 35271311, 37735619, 10922056, 10500174]
ANAPC10 (Anaphase-promoting complex subunit 10) activates [this gene product] [HINT, HPRD, NetPath, Wang; PMID 26083744, 27120157, 27509861, 31455778, 32307883, 33789095, 10318877, 10500174]
CDK1 (Cyclin-dependent kinase 1) activates [this gene product] [ACSN, Wang; PMID 12124778, 15279786, 15917306, 17303408, 17660363, 18590585, 19652693, 7575488]
CDC14A (Dual specificity protein phosphatase CDC14A) inhibits [this gene product] [ACSN, Wang; PMID 15279786, 17303408, 17660363, 18590585, 20144767, 7575488]
FBXO5 (F-box only protein 5) inhibits [this gene product] [ACSN, SIGNOR; PMID 15279786, 17303408, 17660363, 18590585, 7575488, 11751633]
PLK1 (Serine/threonine-protein kinase PLK1) activates [this gene product] [ACSN, PhosphoNetworks, PhosphoSite, Wang, iPTMnet, phosphoELM; PMID 18931676, 19270156, 19622404, 19686080, 14657031]
ANAPC2 (Anaphase-promoting complex subunit 2) activates [this gene product] [HINT, HPRD, NetPath, Wang; PMID 26083744, 35271311, 10922056, 10500174]
ANAPC4 (Anaphase-promoting complex subunit 4) activates [this gene product] [HINT, NetPath, Wang; PMID 23288039, 26083744, 35271311, 10500174]
CDC16 (Cell division cycle protein 16 homolog) activates [this gene product] [HINT, HPRD, NetPath, Wang; PMID 33961781, 35271311, 10318877, 10500174]
BUB1B (Mitotic checkpoint serine/threonine-protein kinase BUB1 beta) inhibits [this gene product] [HINT, HPRD, PhosphoPoint, Wang; PMID 23288039, 32707033, 10477750]
CDC23 (Cell division cycle protein 23 homolog) activates [this gene product] [HINT, NetPath, Wang; PMID 26496610, 35271311, 10500174]
CDC20 (Cell division cycle protein 20 homolog) activates [this gene product] [HPRD, Wang; PMID 10318877, 12956947]
CDC26 (Anaphase-promoting complex subunit CDC26) activates [this gene product] [HINT, Wang; PMID 33961781, 35271311]
ANAPC1 (Anaphase-promoting complex subunit 1) activates [this gene product] [NetPath, Wang; PMID 10500174]
ANAPC5 (Anaphase-promoting complex subunit 5) activates [this gene product] [NetPath, Wang; PMID 10500174]
HSPB1 (Heat shock protein beta-1) activates [this gene product] [Lit-BM-17, Wang; PMID 25277244]
MAD2L1 (Mitotic spindle assembly checkpoint protein MAD2A) inhibits [this gene product] [SPIKE, Wang; PMID 16439210]
Signalling regulators without a cited paper, each activates [this gene product]: ADRM1, ANAPC11, ANAPC13, CCNB1, CHP1, CHP2, IDE, PAAF1, POMP, PPP3CA, PPP3CB, PPP3CC, PPP3R1, PPP3R2, PSMA1, PSMA2, PSMA3, PSMA4, PSMA5, PSMA6, PSMA7, PSMA8, PSMB1, PSMB10, PSMB11, PSMB2, PSMB3, PSMB4, PSMB5, PSMB6, PSMB7, PSMB8, PSMB9, PSMC1, PSMC2, PSMC3, PSMC4, PSMC5, PSMC6, PSMD1, PSMD10, PSMD11, PSMD12, PSMD13, PSMD14, PSMD2, PSMD3, PSMD4, PSMD5, PSMD6, PSMD7, PSMD8, PSMD9, PSME1, PSME2, PSME3, PSME4, PSMF1, RAD23B, SEM1, SLC10A2, TRIP12, UBE2D1, UBE2E1, UBE3A, UBE3C, UBQLN1, UBR1, UBXN1, UCHL5 [Wang]
Signalling regulators without a cited paper, each inhibits [this gene product]: BUB3, CCNE1, CCNE2, CDC14B, CDK2, MAD2L2 [Wang]
Phosphorylation at Ser17 by PLK1 [KEA, PhosphoSite; PMID 14657031]
Phosphorylation at Ser23 by PLK1 [KEA, PhosphoSite; PMID 14657031]
Phosphorylation at Ser30 by PLK1 [KEA, PhosphoNetworks, PhosphoSite; PMID 14657031]
Phosphorylation at Ser64 by PLK1 [PhosphoSite]
Binding partners, no direction known: [this gene product] [HINT, NetPath; PMID 26083744, 27120157, 27259151, 27509861, 27522463, 31455778, 32307883, 33789095, 37735619, 10500174]

Intercellular roles and location: intracellular
NetPath pathways: Transforming growth factor beta (TGF-beta) receptor

Target: ANAPC7
Identifier: Q9UJX3
Protein name: Anaphase-promoting complex subunit 7